zinc chromate (part 5 of 6)
Homo sapiens, Comparative Toxicogenomics Database, MeSH C023616

- [zinc chromate results in increased abundance of chromium hexavalent ion] which results in decreased expression of OXTR mRNA (PMID 38479592)
- [zinc chromate results in increased abundance of chromium hexavalent ion] which results in increased expression of P4HA1 mRNA (PMID 38479592)
- [zinc chromate results in increased abundance of chromium hexavalent ion] which results in increased expression of P4HA2 mRNA (PMID 38479592)
- [zinc chromate results in increased abundance of chromium hexavalent ion] which results in decreased expression of PADI2 mRNA (PMID 38479592)
- [zinc chromate results in increased abundance of chromium hexavalent ion] which results in increased expression of PAGE2 mRNA (PMID 38479592)
- [zinc chromate results in increased abundance of chromium hexavalent ion] which results in increased expression of PAGE5 mRNA (PMID 38479592)
- [zinc chromate results in increased abundance of chromium hexavalent ion] which results in increased expression of PANX2 mRNA (PMID 38479592)
- [zinc chromate results in increased abundance of chromium hexavalent ion] which results in decreased expression of PAQR4 mRNA (PMID 38479592)
- [zinc chromate results in increased abundance of chromium hexavalent ion] which results in decreased expression of PARD3 mRNA (PMID 38479592)
- [zinc chromate results in increased abundance of chromium hexavalent ion] which results in increased expression of PARM1 mRNA (PMID 38479592)
- [zinc chromate results in increased abundance of chromium hexavalent ion] which results in decreased expression of PAXX mRNA (PMID 38479592)
- [zinc chromate results in increased abundance of chromium hexavalent ion] which results in decreased expression of PCSK9 mRNA (PMID 38479592)
- [zinc chromate results in increased abundance of chromium hexavalent ion] which results in increased expression of PDK4 mRNA (PMID 38479592)
- [zinc chromate results in increased abundance of chromium hexavalent ion] which results in decreased expression of PDLIM7 mRNA (PMID 38479592)
- [zinc chromate results in increased abundance of chromium hexavalent ion] which results in increased expression of PER2 mRNA (PMID 38479592)
- [zinc chromate results in increased abundance of chromium hexavalent ion] which results in decreased expression of PGP mRNA (PMID 38479592)
- [zinc chromate results in increased abundance of chromium hexavalent ion] which results in decreased expression of PHETA2 mRNA (PMID 38479592)
- [zinc chromate results in increased abundance of chromium hexavalent ion] which results in decreased expression of PHF19 mRNA (PMID 38479592)
- [zinc chromate results in increased abundance of chromium hexavalent ion] which results in increased expression of PHF3 mRNA (PMID 38479592)
- [zinc chromate results in increased abundance of chromium hexavalent ion] which results in increased expression of PHLDA1 mRNA (PMID 38479592)
- [zinc chromate results in increased abundance of chromium hexavalent ion] which results in increased expression of PHLDA3 mRNA (PMID 38479592)
- [zinc chromate results in increased abundance of chromium hexavalent ion] which results in increased expression of PIGA mRNA (PMID 38479592)
- [zinc chromate results in increased abundance of chromium hexavalent ion] which results in decreased expression of PIMREG mRNA (PMID 38479592)
- [zinc chromate results in increased abundance of chromium hexavalent ion] which results in increased expression of PJA2 mRNA (PMID 38479592)
- [zinc chromate results in increased abundance of chromium hexavalent ion] which results in decreased expression of PKMYT1 mRNA (PMID 38479592)
- [zinc chromate results in increased abundance of chromium hexavalent ion] which results in decreased expression of PLCB1 mRNA (PMID 38479592)
- [zinc chromate results in increased abundance of chromium hexavalent ion] which results in decreased expression of PLCB4 mRNA (PMID 38479592)
- [zinc chromate results in increased abundance of chromium hexavalent ion] which results in decreased expression of PLCE1 mRNA (PMID 38479592)
- [zinc chromate results in increased abundance of chromium hexavalent ion] which results in increased expression of PLEKHA5 mRNA (PMID 38479592)
- [zinc chromate results in increased abundance of chromium hexavalent ion] which results in increased expression of PLEKHB2 mRNA (PMID 38479592)
- [zinc chromate results in increased abundance of chromium hexavalent ion] which results in decreased expression of PLEKHO1 mRNA (PMID 38479592)
- [zinc chromate results in increased abundance of chromium hexavalent ion] which results in increased expression of PLIN2 mRNA (PMID 38479592)
- [zinc chromate results in increased abundance of chromium hexavalent ion] which results in decreased expression of PLK1 mRNA (PMID 38479592)
- [zinc chromate results in increased abundance of chromium hexavalent ion] which results in increased expression of PLK2 mRNA (PMID 38479592)
- [zinc chromate results in increased abundance of chromium hexavalent ion] which results in increased expression of PLK3 mRNA (PMID 38479592)
- [zinc chromate results in increased abundance of chromium hexavalent ion] which results in decreased expression of PLXDC1 mRNA (PMID 38479592)
- [zinc chromate results in increased abundance of chromium hexavalent ion] which results in increased expression of PLXDC2 mRNA (PMID 38479592)
- [zinc chromate results in increased abundance of chromium hexavalent ion] which results in increased expression of PMAIP1 mRNA (PMID 38479592)
- [zinc chromate results in increased abundance of chromium hexavalent ion] which results in increased expression of PNISR mRNA (PMID 38479592)
- [zinc chromate results in increased abundance of chromium hexavalent ion] which results in increased expression of PNRC1 mRNA (PMID 38479592)
- [zinc chromate results in increased abundance of chromium hexavalent ion] which results in decreased expression of POC1A mRNA (PMID 38479592)
- [zinc chromate results in increased abundance of chromium hexavalent ion] which results in decreased expression of POLA1 mRNA (PMID 38479592)
- [zinc chromate results in increased abundance of chromium hexavalent ion] which results in decreased expression of POLA2 mRNA (PMID 38479592)
- [zinc chromate results in increased abundance of chromium hexavalent ion] which results in decreased expression of POLD1 mRNA (PMID 38479592)
- [zinc chromate results in increased abundance of chromium hexavalent ion] which results in decreased expression of POLE mRNA (PMID 38479592)
- [zinc chromate results in increased abundance of chromium hexavalent ion] which results in decreased expression of POLE2 mRNA (PMID 38479592)
- [zinc chromate results in increased abundance of chromium hexavalent ion] which results in increased expression of POLR2K mRNA (PMID 38479592)
- [zinc chromate results in increased abundance of chromium hexavalent ion] which results in decreased expression of PPARD mRNA (PMID 38479592)
- [zinc chromate results in increased abundance of chromium hexavalent ion] which results in increased expression of PPIA mRNA (PMID 38479592)
- [zinc chromate results in increased abundance of chromium hexavalent ion] which results in increased expression of PPIL4 mRNA (PMID 38479592)
- [zinc chromate results in increased abundance of chromium hexavalent ion] which results in increased expression of PPM1D mRNA (PMID 38479592)
- [zinc chromate results in increased abundance of chromium hexavalent ion] which results in decreased expression of PPM1G mRNA (PMID 38479592)
- [zinc chromate results in increased abundance of chromium hexavalent ion] which results in decreased expression of PPME1 mRNA (PMID 38479592)
- [zinc chromate results in increased abundance of chromium hexavalent ion] which results in increased expression of PPP1R15A mRNA (PMID 38479592)
- [zinc chromate results in increased abundance of chromium hexavalent ion] which results in decreased expression of PPP1R35 mRNA (PMID 38479592)
- [zinc chromate results in increased abundance of chromium hexavalent ion] which results in increased expression of PPP1R3C mRNA (PMID 38479592)
- [zinc chromate results in increased abundance of chromium hexavalent ion] which results in decreased expression of PPP2R2B mRNA (PMID 38479592)
- [zinc chromate results in increased abundance of chromium hexavalent ion] which results in increased expression of PPP4R3A mRNA (PMID 38479592)
- [zinc chromate results in increased abundance of chromium hexavalent ion] which results in increased expression of PPP4R3C mRNA (PMID 38479592)
- [zinc chromate results in increased abundance of chromium hexavalent ion] which results in increased expression of PPTC7 mRNA (PMID 38479592)
- [zinc chromate results in increased abundance of chromium hexavalent ion] which results in decreased expression of PRC1 mRNA (PMID 38479592)
- [zinc chromate results in increased abundance of chromium hexavalent ion] which results in decreased expression of PRKCA mRNA (PMID 38479592)
- [zinc chromate results in increased abundance of chromium hexavalent ion] which results in increased expression of PRNP mRNA (PMID 38479592)
- [zinc chromate results in increased abundance of chromium hexavalent ion] which results in increased expression of PRPF38B mRNA (PMID 38479592)
- [zinc chromate results in increased abundance of chromium hexavalent ion] which results in decreased expression of PRR11 mRNA (PMID 38479592)
- [zinc chromate results in increased abundance of chromium hexavalent ion] which results in increased expression of PRRC1 mRNA (PMID 38479592)
- [zinc chromate results in increased abundance of chromium hexavalent ion] which results in decreased expression of PRRX2 mRNA (PMID 38479592)
- [zinc chromate results in increased abundance of chromium hexavalent ion] which results in increased expression of PSG9 mRNA (PMID 38479592)
- [zinc chromate results in increased abundance of chromium hexavalent ion] which results in decreased expression of PSRC1 mRNA (PMID 38479592)
- [zinc chromate results in increased abundance of chromium hexavalent ion] which results in decreased expression of PTMA mRNA (PMID 38479592)
- [zinc chromate results in increased abundance of chromium hexavalent ion] which results in decreased expression of PTTG1 mRNA (PMID 38479592)
- [zinc chromate results in increased abundance of chromium hexavalent ion] which results in decreased expression of PYCARD mRNA (PMID 38479592)
- [zinc chromate results in increased abundance of chromium hexavalent ion] which results in decreased expression of PYCR3 mRNA (PMID 38479592)
- [zinc chromate results in increased abundance of chromium hexavalent ion] which results in increased expression of RAB12 mRNA (PMID 38479592)
- [zinc chromate results in increased abundance of chromium hexavalent ion] which results in increased expression of RAB5A mRNA (PMID 38479592)
- [zinc chromate results in increased abundance of chromium hexavalent ion] which results in decreased expression of RACGAP1 mRNA (PMID 38479592)
- zinc chromate affects the phosphorylation of and affects the expression of RAD51 protein (PMID 25173789)
- zinc chromate results in decreased expression of and results in decreased localization of RAD51 protein (PMID 27449664)
- [zinc chromate results in increased abundance of chromium hexavalent ion] which results in decreased expression of RAD51 mRNA (PMID 33677506, 38479592)
- [zinc chromate results in increased abundance of chromium hexavalent ion] which results in decreased expression of RAD51 protein (PMID 33677506)
- [zinc chromate results in increased abundance of chromium hexavalent ion] which results in increased expression of RALA mRNA (PMID 38479592)
- [zinc chromate results in increased abundance of chromium hexavalent ion] which results in decreased expression of RANBP1 mRNA (PMID 38479592)
- [zinc chromate results in increased abundance of chromium hexavalent ion] which results in increased expression of RANBP2 mRNA (PMID 38479592)
- [zinc chromate results in increased abundance of chromium hexavalent ion] which results in decreased expression of RANGAP1 mRNA (PMID 38479592)
- [zinc chromate results in increased abundance of chromium hexavalent ion] which results in decreased expression of RASSF1 mRNA (PMID 38479592)
- [zinc chromate results in increased abundance of chromium hexavalent ion] which results in increased expression of RBM43 mRNA (PMID 38479592)
- [zinc chromate results in increased abundance of chromium hexavalent ion] which results in decreased expression of RBMS3 mRNA (PMID 38479592)
- [zinc chromate results in increased abundance of chromium hexavalent ion] which results in increased expression of RCN1 mRNA (PMID 38479592)
- [zinc chromate results in increased abundance of chromium hexavalent ion] which affects the expression of RDH13 mRNA (PMID 38479592)
- [zinc chromate results in increased abundance of chromium hexavalent ion] which results in decreased expression of RDM1 mRNA (PMID 38479592)
- [zinc chromate results in increased abundance of chromium hexavalent ion] which results in decreased expression of RFC2 mRNA (PMID 38479592)
- [zinc chromate results in increased abundance of chromium hexavalent ion] which results in decreased expression of RFC3 mRNA (PMID 38479592)
- [zinc chromate results in increased abundance of chromium hexavalent ion] which results in increased expression of RFK mRNA (PMID 38479592)
- [zinc chromate results in increased abundance of chromium hexavalent ion] which results in decreased expression of RFLNB mRNA (PMID 38479592)
- [zinc chromate results in increased abundance of chromium hexavalent ion] which results in increased expression of RFPL4A mRNA (PMID 38479592)
- [zinc chromate results in increased abundance of chromium hexavalent ion] which results in increased expression of RFPL4AL1 mRNA (PMID 38479592)
- [zinc chromate results in increased abundance of chromium hexavalent ion] which results in increased expression of RGS2 mRNA (PMID 38479592)
- [zinc chromate results in increased abundance of chromium hexavalent ion] which results in decreased expression of RHOB mRNA (PMID 38479592)
- [zinc chromate results in increased abundance of chromium hexavalent ion] which results in decreased expression of RING1 mRNA (PMID 38479592)
- [zinc chromate results in increased abundance of chromium hexavalent ion] which results in increased expression of RIOK2 mRNA (PMID 38479592)
- [zinc chromate results in increased abundance of chromium hexavalent ion] which results in increased expression of RIPK2 mRNA (PMID 38479592)
- [zinc chromate results in increased abundance of chromium hexavalent ion] which results in increased expression of RLF mRNA (PMID 38479592)
- [zinc chromate results in increased abundance of chromium hexavalent ion] which results in decreased expression of RMI2 mRNA (PMID 38479592)
- [zinc chromate results in increased abundance of chromium hexavalent ion] which results in increased expression of RNF19B mRNA (PMID 38479592)
- [zinc chromate results in increased abundance of chromium hexavalent ion] which results in decreased expression of RNF212 mRNA (PMID 38479592)
- [zinc chromate results in increased abundance of chromium hexavalent ion] which results in decreased expression of RNF216 mRNA (PMID 38479592)
- [zinc chromate results in increased abundance of chromium hexavalent ion] which results in decreased expression of RNF26 mRNA (PMID 38479592)
- [zinc chromate results in increased abundance of chromium hexavalent ion] which results in increased expression of ROCK2 mRNA (PMID 38479592)
- [zinc chromate results in increased abundance of chromium hexavalent ion] which results in increased expression of RPL17-C18ORF32 mRNA (PMID 38479592)
- [zinc chromate results in increased abundance of chromium hexavalent ion] which results in increased expression of RPL32P29 mRNA (PMID 38479592)
- [zinc chromate results in increased abundance of chromium hexavalent ion] which results in decreased expression of RPS2P32 mRNA (PMID 38479592)
- [zinc chromate results in increased abundance of chromium hexavalent ion] which results in decreased expression of RPTOR mRNA (PMID 38479592)
- [zinc chromate results in increased abundance of chromium hexavalent ion] which results in increased expression of RRAD mRNA (PMID 38479592)
- [zinc chromate results in increased abundance of chromium hexavalent ion] which results in decreased expression of RRM1 mRNA (PMID 38479592)
- [zinc chromate results in increased abundance of chromium hexavalent ion] which results in decreased expression of RRM2 mRNA (PMID 38479592)
- [zinc chromate results in increased abundance of chromium hexavalent ion] which results in increased expression of RRM2B mRNA (PMID 38479592)
- [zinc chromate results in increased abundance of chromium hexavalent ion] which results in decreased expression of RRP7A mRNA (PMID 38479592)
- [zinc chromate results in increased abundance of chromium hexavalent ion] which results in decreased expression of RRP7BP mRNA (PMID 38479592)
- [zinc chromate results in increased abundance of chromium hexavalent ion] which results in increased expression of RUNX1T1 mRNA (PMID 38479592)
- [zinc chromate results in increased abundance of chromium hexavalent ion] which results in decreased expression of SALL2 mRNA (PMID 38479592)
- [zinc chromate results in increased abundance of chromium hexavalent ion] which results in increased expression of SAMD9 mRNA (PMID 38479592)
- [zinc chromate results in increased abundance of chromium hexavalent ion] which results in decreased expression of SAPCD2 mRNA (PMID 38479592)
- [zinc chromate results in increased abundance of chromium hexavalent ion] which results in decreased expression of SARDH mRNA (PMID 38479592)
- [zinc chromate results in increased abundance of chromium hexavalent ion] which results in decreased expression of SARS2 mRNA (PMID 38479592)
- [zinc chromate results in increased abundance of chromium hexavalent ion] which results in increased expression of SAT1 mRNA (PMID 38479592)
- [zinc chromate results in increased abundance of chromium hexavalent ion] which results in increased expression of SBNO1 mRNA (PMID 38479592)
- [zinc chromate results in increased abundance of chromium hexavalent ion] which results in decreased expression of SCD mRNA (PMID 38479592)
- [zinc chromate results in increased abundance of chromium hexavalent ion] which results in decreased expression of SCFD2 mRNA (PMID 38479592)
- [zinc chromate results in increased abundance of chromium hexavalent ion] which results in increased expression of SCG2 mRNA (PMID 38479592)
- [zinc chromate results in increased abundance of chromium hexavalent ion] which results in increased expression of SDE2 mRNA (PMID 38479592)
- [zinc chromate results in increased abundance of chromium hexavalent ion] which results in increased expression of SEC11C mRNA (PMID 38479592)
- [zinc chromate results in increased abundance of chromium hexavalent ion] which results in increased expression of SEC61G mRNA (PMID 38479592)
- [zinc chromate results in increased abundance of chromium hexavalent ion] which results in increased expression of SEC62 mRNA (PMID 38479592)
- [zinc chromate results in increased abundance of chromium hexavalent ion] which results in increased expression of SELENOF mRNA (PMID 38479592)
- [zinc chromate results in increased abundance of chromium hexavalent ion] which results in increased expression of SELPLG mRNA (PMID 38479592)
- [zinc chromate results in increased abundance of chromium hexavalent ion] which results in increased expression of SEMA6D mRNA (PMID 38479592)
- [zinc chromate results in increased abundance of chromium hexavalent ion] which results in decreased expression of SEMA7A mRNA (PMID 38479592)
- [zinc chromate results in increased abundance of chromium hexavalent ion] which results in decreased expression of SEPTIN6 mRNA (PMID 38479592)
- [zinc chromate results in increased abundance of chromium hexavalent ion] which results in increased expression of SERINC1 mRNA (PMID 38479592)
- [zinc chromate results in increased abundance of chromium hexavalent ion] which results in increased expression of SERPINB7 mRNA (PMID 38479592)
- [zinc chromate results in increased abundance of chromium hexavalent ion] which results in decreased expression of SERPINE1 mRNA (PMID 38479592)
- [zinc chromate results in increased abundance of chromium hexavalent ion] which results in increased expression of SERPINE2 mRNA (PMID 38479592)
- [zinc chromate results in increased abundance of chromium hexavalent ion] which results in increased expression of SERPINI1 mRNA (PMID 38479592)
- [zinc chromate results in increased abundance of chromium hexavalent ion] which results in increased expression of SESN1 mRNA (PMID 38479592)
- [zinc chromate results in increased abundance of chromium hexavalent ion] which results in increased expression of SESN2 mRNA (PMID 38479592)
- [zinc chromate results in increased abundance of chromium hexavalent ion] which results in increased expression of SF3B6 mRNA (PMID 38479592)
- [zinc chromate results in increased abundance of chromium hexavalent ion] which results in increased expression of SFRP1 mRNA (PMID 38479592)
- [zinc chromate results in increased abundance of chromium hexavalent ion] which results in decreased expression of SFXN2 mRNA (PMID 38479592)
- [zinc chromate results in increased abundance of chromium hexavalent ion] which results in increased expression of SGK1 mRNA (PMID 38479592)
- [zinc chromate results in increased abundance of chromium hexavalent ion] which results in decreased expression of SGO1 mRNA (PMID 38479592)
- [zinc chromate results in increased abundance of chromium hexavalent ion] which results in decreased expression of SH3RF2 mRNA (PMID 38479592)
- [zinc chromate results in increased abundance of chromium hexavalent ion] which results in decreased expression of SH3RF3 mRNA (PMID 38479592)
- [zinc chromate results in increased abundance of chromium hexavalent ion] which results in decreased expression of SHCBP1 mRNA (PMID 38479592)
- [zinc chromate results in increased abundance of chromium hexavalent ion] which results in decreased expression of SHISA2 mRNA (PMID 38479592)
- [zinc chromate results in increased abundance of chromium hexavalent ion] which results in decreased expression of SHISA3 mRNA (PMID 38479592)
- [zinc chromate results in increased abundance of chromium hexavalent ion] which results in increased expression of SHQ1 mRNA (PMID 38479592)
- [zinc chromate results in increased abundance of chromium hexavalent ion] which results in decreased expression of SIMC1 mRNA (PMID 38479592)
- [zinc chromate results in increased abundance of chromium hexavalent ion] which results in increased expression of SIRPB1 mRNA (PMID 38479592)
- [zinc chromate results in increased abundance of chromium hexavalent ion] which results in decreased expression of SIVA1 mRNA (PMID 38479592)
- [zinc chromate results in increased abundance of chromium hexavalent ion] which results in decreased expression of SKA1 mRNA (PMID 38479592)
- [zinc chromate results in increased abundance of chromium hexavalent ion] which results in decreased expression of SKA3 mRNA (PMID 38479592)
- [zinc chromate results in increased abundance of chromium hexavalent ion] which results in increased expression of SLC14A1 mRNA (PMID 38479592)
- [zinc chromate results in increased abundance of chromium hexavalent ion] which results in decreased expression of SLC16A13 mRNA (PMID 38479592)
- [zinc chromate results in increased abundance of chromium hexavalent ion] which results in increased expression of SLC17A5 mRNA (PMID 38479592)
- [zinc chromate results in increased abundance of chromium hexavalent ion] which results in decreased expression of SLC19A1 mRNA (PMID 38479592)
- [zinc chromate results in increased abundance of chromium hexavalent ion] which results in decreased expression of SLC1A4 mRNA (PMID 38479592)
- [zinc chromate results in increased abundance of chromium hexavalent ion] which results in decreased expression of SLC27A4 mRNA (PMID 38479592)
- [zinc chromate results in increased abundance of chromium hexavalent ion] which results in increased expression of SLC30A1 mRNA (PMID 38479592)
- [zinc chromate results in increased abundance of chromium hexavalent ion] which results in decreased expression of SLC33A2 mRNA (PMID 38479592)
- [zinc chromate results in increased abundance of chromium hexavalent ion] which results in increased expression of SLC35F3 mRNA (PMID 38479592)
- [zinc chromate results in increased abundance of chromium hexavalent ion] which results in increased expression of SLC39A6 mRNA (PMID 38479592)
- [zinc chromate results in increased abundance of chromium hexavalent ion] which results in decreased expression of SLC6A17 mRNA (PMID 38479592)
- [zinc chromate results in increased abundance of chromium hexavalent ion] which results in increased expression of SLC71A1 mRNA (PMID 38479592)
- [zinc chromate results in increased abundance of chromium hexavalent ion] which results in decreased expression of SLC7A1 mRNA (PMID 38479592)
- [zinc chromate results in increased abundance of chromium hexavalent ion] which results in decreased expression of SLC7A5 mRNA (PMID 38479592)
- [zinc chromate results in increased abundance of chromium hexavalent ion] which results in increased expression of SLC7A8 mRNA (PMID 38479592)
- [zinc chromate results in increased abundance of chromium hexavalent ion] which results in increased expression of SLITRK2 mRNA (PMID 38479592)
- [zinc chromate results in increased abundance of chromium hexavalent ion] which results in increased expression of SLITRK6 mRNA (PMID 38479592)
- [zinc chromate results in increased abundance of chromium hexavalent ion] which results in decreased expression of SLX9 mRNA (PMID 38479592)
- [zinc chromate results in increased abundance of chromium hexavalent ion] which results in increased expression of SMBD1P mRNA (PMID 38479592)
- [zinc chromate results in increased abundance of chromium hexavalent ion] which results in increased expression of SMIM3 mRNA (PMID 38479592)
- [zinc chromate results in increased abundance of chromium hexavalent ion] which results in increased expression of SMPDL3A mRNA (PMID 38479592)
- [zinc chromate results in increased abundance of chromium hexavalent ion] which results in decreased expression of SNCAIP mRNA (PMID 38479592)
- [zinc chromate results in increased abundance of chromium hexavalent ion] which results in increased expression of SNHG1 mRNA (PMID 38479592)
- [zinc chromate results in increased abundance of chromium hexavalent ion] which results in increased expression of SNHG29 mRNA (PMID 38479592)
- [zinc chromate results in increased abundance of chromium hexavalent ion] which results in increased expression of SNHG32 mRNA (PMID 38479592)
- [zinc chromate results in increased abundance of chromium hexavalent ion] which results in increased expression of SNHG5 mRNA (PMID 38479592)
